Organism: Homo sapiens

## Subunits
ATP-dependent RNA helicase A (DHX9, UniProt Q08211), EC 3.6.4.13. Unwinds double-stranded DNA and RNA in a 3' to 5' direction. Alteration of secondary structure may subsequently influence interactions with proteins or other nucleic acids. Functions as a transcriptional activator. Component of the CRD-mediated complex that promotes MYC mRNA stability. Involved with LARP6 in the stabilization of type I collagen mRNAs for CO1A1 and CO1A2.
Staphylococcal nuclease domain-containing protein 1 (SND1, UniProt Q7KZF4). Functions as a bridging factor between STAT6 and the basal transcription factor. Plays a role in PIM1 regulation of MYB activity. Functions as a transcriptional coactivator for the Epstein-Barr virus nuclear antigen 2 (EBNA2).
Signal transducer and activator of transcription 6 (STAT6, UniProt P42226). Carries out a dual function: signal transduction and activation of transcription. Involved in IL4/interleukin-4- and IL3/interleukin-3-mediated signaling.

Enzyme or complex: STAT6-p100-RHA complex